Possible Homo sapiens genes, matched automatically to the figure's text: CDK20, CDK17, PRB1, CDKL4, CDK19, CDK18, CDKN2A, CDKL1, CDKL2, CDK8, CDK16, CDK10, MDM2, CDKL3, CDK5, CDK6, CDK13, CDK7, CDK11A, CDK9, CDK14, TP53, E2F5, CDK2, E2F8, E2F7, CDK15, CDK12, CDK4, E2F4, CDKL5, E2F6, CDK11B, E2F1, CDK3, E2F3, E2F2, CDK1

Caption: Evolution of the Ink4a tumor suppressor locus in vertebrates. (A,B) The Ink4a locus is a good example of a tumor suppressor locus that has evolved to differ significantly between lower vertebrates (A) and mammals (B). Homologs of the cyclin-dependent kinase inhibitor p16Ink4a (Cdkn2a) exist throughout vertebrates, while the earliest known ancestor of Arf (alternative reading frame) arose in chickens. In mammals, the Ink4a locus uses distinct first exons and common second and third exons to generate the two proteins, Arf and p16Ink4a, transcribed in alternative reading frames, resulting in no amino acid homology. P16Ink4a functions in the retinoblastoma pathway to inhibit the phosphorylation of pRb1, thereby promoting sequestration of E2F (shown in A). Arf functions primarily in the p53 pathway and inhibits Mdm2, resulting in stabilization of p53 and enhancement of p53 functions. Arf can be induced directly by E2F, resulting in the arrest of cells that have reached a threshold of proliferation signaling through the pRb1/E2F pathway. Broken lines indicate regulation at the level of gene expression. Solid lines indicate regulation by other mechanisms. Primary tumor suppressor genes are in bold octagons. Yellow ovals represent effector molecules in affected pathways. CDK, cyclin-dependent kinase; Mdm2, transformed mouse 3T3 cell double minute 2; P, phosphorylation.
Paper: Tumor suppressors: enhancers or suppressors of regeneration?. Jason H. Pomerantz, et al. Development. 2013 Jun 15;140(12):2502-2512. PMC3666379, F3
Pathway figure: Evolution of the Ink4a tumor suppressor locus in vertebrates
